Candidate Homo sapiens genes, from OCR of the figure and alias matching: EGF, EGFR, WNT7B, SMO, KRAS, TSC2, TSC1, GATA6, RHEB, MTOR

Caption: EMT, MET amplification, and IGF-1R confer resistance to EGFR TKIs. Dimerization with IGF-1R allows activation of the MAPK and PI3K pathways despite EGFR inhibition. MET amplification allows phosphorylation of EGFR and activation of downstream signaling. Activation of the Hedgehog signaling pathway and Wnt signaling pathways promote EMT, which may confer resistance to EGFR TKIs.
Paper: Current Molecular-Targeted Therapies in NSCLC and Their Mechanism of Resistance. Zachary Schrank, et al. Cancers (Basel). 2018 Jul;10(7):224. PMC6071023, Figure 2
Pathway figure: Resistance to EGFR tyrosine kinase inhibitors
